GMP biosynthesis in Shigella boydii serotype 18 (strain CDC 3083-94 / BS512)

Class: Purine metabolism

Sub-pathway: GMP from XMP (L-Gln route)
Step 1 of 1: GMP synthase [glutamine-hydrolyzing], gene guaA (SbBS512_E2882), UniProt B2TXT2, EC 6.3.5.2
  XMP + L-glutamine + ATP + H2O = GMP + L-glutamate + AMP + diphosphate + 2 H(+) [RHEA:11680]
  Function: Catalyzes the synthesis of GMP from XMP.
  Evidence for the pathway: by sequence model
